Reactions recorded in BMDB (Bos taurus)

DG(16:1(9Z)/20:5(5Z,8Z,11Z,14Z,17Z)/0:0) + Erucoyl-CoA => TG(16:1(9Z)/20:5(5Z,8Z,11Z,14Z,17Z)/22:1(13Z)) + Coenzyme A; enzyme: diacylglycerol o-acyltransferase 1
DG(16:1(9Z)/20:5(5Z,8Z,11Z,14Z,17Z)/0:0) + Clupanodonyl CoA => TG(16:1(9Z)/20:5(5Z,8Z,11Z,14Z,17Z)/22:5(7Z,10Z,13Z,16Z,19Z)) + Coenzyme A; enzyme: diacylglycerol o-acyltransferase 1
DG(16:1(9Z)/22:0/0:0) + Erucoyl-CoA => TG(16:1(9Z)/22:0/22:1(13Z)) + Coenzyme A; enzyme: diacylglycerol o-acyltransferase 1
DG(16:1(9Z)/22:0/0:0) + Clupanodonyl CoA => TG(16:1(9Z)/22:0/22:5(7Z,10Z,13Z,16Z,19Z)) + Coenzyme A; enzyme: diacylglycerol o-acyltransferase 1
DG(16:1(9Z)/22:1(13Z)/0:0) + Erucoyl-CoA => TG(16:1(9Z)/22:1(13Z)/22:1(13Z)) + Coenzyme A; enzyme: diacylglycerol o-acyltransferase 1
DG(16:1(9Z)/22:1(13Z)/0:0) + Clupanodonyl CoA => TG(16:1(9Z)/22:1(13Z)/22:5(7Z,10Z,13Z,16Z,19Z)) + Coenzyme A; enzyme: diacylglycerol o-acyltransferase 1
DG(16:1(9Z)/22:2(13Z,16Z)/0:0) + Clupanodonyl CoA => TG(16:1(9Z)/22:2(13Z,16Z)/22:5(7Z,10Z,13Z,16Z,19Z)) + Coenzyme A; enzyme: diacylglycerol o-acyltransferase 1
DG(16:1(9Z)/22:4(7Z,10Z,13Z,16Z)/0:0) + Clupanodonyl CoA => TG(16:1(9Z)/22:4(7Z,10Z,13Z,16Z)/22:5(7Z,10Z,13Z,16Z,19Z)) + Coenzyme A; enzyme: diacylglycerol o-acyltransferase 1
DG(16:1(9Z)/22:5(4Z,7Z,10Z,13Z,16Z)/0:0) + Clupanodonyl CoA => TG(16:1(9Z)/22:5(4Z,7Z,10Z,13Z,16Z)/22:5(7Z,10Z,13Z,16Z,19Z)) + Coenzyme A; enzyme: diacylglycerol o-acyltransferase 1
DG(16:1(9Z)/22:5(7Z,10Z,13Z,16Z,19Z)/0:0) + Clupanodonyl CoA => TG(16:1(9Z)/22:5(7Z,10Z,13Z,16Z,19Z)/22:5(7Z,10Z,13Z,16Z,19Z)) + Coenzyme A; enzyme: diacylglycerol o-acyltransferase 1
DG(18:0/18:0/0:0) + Stearoyl-CoA => TG(18:0/18:0/18:0) + Coenzyme A; enzyme: diacylglycerol o-acyltransferase 1
DG(18:0/18:0/0:0) + Oleoyl-CoA => TG(18:0/18:0/18:1(9Z)) + Coenzyme A; enzyme: diacylglycerol o-acyltransferase 1
DG(18:0/18:0/0:0) + Gamma-linolenoyl-CoA => TG(18:0/18:0/18:3(6Z,9Z,12Z))[iso3] + Coenzyme A; enzyme: diacylglycerol o-acyltransferase 1
DG(18:0/18:0/0:0) + Eicosanoyl-CoA => TG(18:0/18:0/20:0)[iso3] + Coenzyme A; enzyme: diacylglycerol o-acyltransferase 1
DG(18:0/18:0/0:0) + Gondoyl-CoA => TG(18:0/18:0/20:1(11Z)) + Coenzyme A; enzyme: diacylglycerol o-acyltransferase 1
DG(18:0/18:0/0:0) + 5Z,8Z,11Z,14Z-eicosatetraenonyl-CoA => TG(18:0/18:0/20:4(5Z,8Z,11Z,14Z)) + Coenzyme A; enzyme: diacylglycerol o-acyltransferase 1
DG(18:0/18:0/0:0) + Docosanoyl-CoA => TG(18:0/18:0/22:0) + Coenzyme A; enzyme: diacylglycerol o-acyltransferase 1
DG(18:0/18:0/0:0) + Erucoyl-CoA => TG(18:0/18:0/22:1(13Z)) + Coenzyme A; enzyme: diacylglycerol o-acyltransferase 1
DG(18:0/18:0/0:0) + Clupanodonyl CoA => TG(18:0/18:0/22:5(7Z,10Z,13Z,16Z,19Z)) + Coenzyme A; enzyme: diacylglycerol o-acyltransferase 1
DG(18:0/18:0/0:0) + Tetracosanoyl-CoA => TG(18:0/18:0/24:0) + Coenzyme A; enzyme: diacylglycerol o-acyltransferase 1
DG(18:0/18:1(11Z)/0:0) + Oleoyl-CoA => TG(18:0/18:1(11Z)/18:1(9Z)) + Coenzyme A; enzyme: diacylglycerol o-acyltransferase 1
DG(18:0/18:1(11Z)/0:0) + Gamma-linolenoyl-CoA => TG(18:0/18:1(11Z)/18:3(6Z,9Z,12Z)) + Coenzyme A; enzyme: diacylglycerol o-acyltransferase 1
DG(18:0/18:1(11Z)/0:0) + Eicosanoyl-CoA => TG(18:0/18:1(11Z)/20:0) + Coenzyme A; enzyme: diacylglycerol o-acyltransferase 1
DG(18:0/18:1(11Z)/0:0) + Gondoyl-CoA => TG(18:0/18:1(11Z)/20:1(11Z)) + Coenzyme A; enzyme: diacylglycerol o-acyltransferase 1
DG(18:0/18:1(11Z)/0:0) + 5Z,8Z,11Z,14Z-eicosatetraenonyl-CoA => TG(18:0/18:1(11Z)/20:4(5Z,8Z,11Z,14Z)) + Coenzyme A; enzyme: diacylglycerol o-acyltransferase 1
DG(18:0/18:1(11Z)/0:0) + Docosanoyl-CoA => TG(18:0/18:1(11Z)/22:0) + Coenzyme A; enzyme: diacylglycerol o-acyltransferase 1
DG(18:0/18:1(11Z)/0:0) + Erucoyl-CoA => TG(18:0/18:1(11Z)/22:1(13Z)) + Coenzyme A; enzyme: diacylglycerol o-acyltransferase 1
DG(18:0/18:1(11Z)/0:0) + Clupanodonyl CoA => TG(18:0/18:1(11Z)/22:5(7Z,10Z,13Z,16Z,19Z)) + Coenzyme A; enzyme: diacylglycerol o-acyltransferase 1
DG(18:0/18:1(11Z)/0:0) + Tetracosanoyl-CoA => TG(18:0/18:1(11Z)/24:0) + Coenzyme A; enzyme: diacylglycerol o-acyltransferase 1
DG(18:0/18:1(9Z)/0:0) + Oleoyl-CoA => TG(18:0/18:1(9Z)/18:1(9Z)) + Coenzyme A; enzyme: diacylglycerol o-acyltransferase 1
DG(18:0/18:1(9Z)/0:0) + Gamma-linolenoyl-CoA => TG(18:0/18:1(9Z)/18:3(6Z,9Z,12Z))[iso6] + Coenzyme A; enzyme: diacylglycerol o-acyltransferase 1
DG(18:0/18:1(9Z)/0:0) + Eicosanoyl-CoA => TG(18:0/18:1(9Z)/20:0) + Coenzyme A; enzyme: diacylglycerol o-acyltransferase 1
DG(18:0/18:1(9Z)/0:0) + Gondoyl-CoA => TG(18:0/18:1(9Z)/20:1(11Z)) + Coenzyme A; enzyme: diacylglycerol o-acyltransferase 1
DG(18:0/18:1(9Z)/0:0) + 5Z,8Z,11Z,14Z-eicosatetraenonyl-CoA => TG(18:0/18:1(9Z)/20:4(5Z,8Z,11Z,14Z)) + Coenzyme A; enzyme: diacylglycerol o-acyltransferase 1
DG(18:0/18:1(9Z)/0:0) + Docosanoyl-CoA => TG(18:0/18:1(9Z)/22:0) + Coenzyme A; enzyme: diacylglycerol o-acyltransferase 1
DG(18:0/18:1(9Z)/0:0) + Erucoyl-CoA => TG(18:0/18:1(9Z)/22:1(13Z)) + Coenzyme A; enzyme: diacylglycerol o-acyltransferase 1
DG(18:0/18:1(9Z)/0:0) + Clupanodonyl CoA => TG(18:0/18:1(9Z)/22:5(7Z,10Z,13Z,16Z,19Z)) + Coenzyme A; enzyme: diacylglycerol o-acyltransferase 1
DG(18:0/18:1(9Z)/0:0) + Tetracosanoyl-CoA => TG(18:0/18:1(9Z)/24:0) + Coenzyme A; enzyme: diacylglycerol o-acyltransferase 1
DG(18:0/18:2(9Z,12Z)/0:0) + Gamma-linolenoyl-CoA => TG(18:0/18:2(9Z,12Z)/18:3(6Z,9Z,12Z))[iso6] + Coenzyme A; enzyme: diacylglycerol o-acyltransferase 1
DG(18:0/18:2(9Z,12Z)/0:0) + Eicosanoyl-CoA => TG(18:0/18:2(9Z,12Z)/20:0) + Coenzyme A; enzyme: diacylglycerol o-acyltransferase 1
DG(18:0/18:2(9Z,12Z)/0:0) + Gondoyl-CoA => TG(18:0/18:2(9Z,12Z)/20:1(11Z)) + Coenzyme A; enzyme: diacylglycerol o-acyltransferase 1
DG(18:0/18:2(9Z,12Z)/0:0) + 5Z,8Z,11Z,14Z-eicosatetraenonyl-CoA => TG(18:0/18:2(9Z,12Z)/20:4(5Z,8Z,11Z,14Z)) + Coenzyme A; enzyme: diacylglycerol o-acyltransferase 1
DG(18:0/18:2(9Z,12Z)/0:0) + Docosanoyl-CoA => TG(18:0/18:2(9Z,12Z)/22:0) + Coenzyme A; enzyme: diacylglycerol o-acyltransferase 1
DG(18:0/18:2(9Z,12Z)/0:0) + Erucoyl-CoA => TG(18:0/18:2(9Z,12Z)/22:1(13Z)) + Coenzyme A; enzyme: diacylglycerol o-acyltransferase 1
DG(18:0/18:2(9Z,12Z)/0:0) + Clupanodonyl CoA => TG(18:0/18:2(9Z,12Z)/22:5(7Z,10Z,13Z,16Z,19Z)) + Coenzyme A; enzyme: diacylglycerol o-acyltransferase 1
DG(18:0/18:2(9Z,12Z)/0:0) + Tetracosanoyl-CoA => TG(18:0/18:2(9Z,12Z)/24:0) + Coenzyme A; enzyme: diacylglycerol o-acyltransferase 1
DG(18:0/18:3(6Z,9Z,12Z)/0:0) + Gamma-linolenoyl-CoA => TG(18:0/18:3(6Z,9Z,12Z)/18:3(6Z,9Z,12Z))[iso3] + Coenzyme A; enzyme: diacylglycerol o-acyltransferase 1
DG(18:0/18:3(6Z,9Z,12Z)/0:0) + Eicosanoyl-CoA => TG(18:0/18:3(6Z,9Z,12Z)/20:0) + Coenzyme A; enzyme: diacylglycerol o-acyltransferase 1
DG(18:0/18:3(6Z,9Z,12Z)/0:0) + Gondoyl-CoA => TG(18:0/18:3(6Z,9Z,12Z)/20:1(11Z)) + Coenzyme A; enzyme: diacylglycerol o-acyltransferase 1
DG(18:0/18:3(6Z,9Z,12Z)/0:0) + 5Z,8Z,11Z,14Z-eicosatetraenonyl-CoA => TG(18:0/18:3(6Z,9Z,12Z)/20:4(5Z,8Z,11Z,14Z)) + Coenzyme A; enzyme: diacylglycerol o-acyltransferase 1
DG(18:0/18:3(6Z,9Z,12Z)/0:0) + Docosanoyl-CoA => TG(18:0/18:3(6Z,9Z,12Z)/22:0) + Coenzyme A; enzyme: diacylglycerol o-acyltransferase 1
DG(18:0/18:3(6Z,9Z,12Z)/0:0) + Erucoyl-CoA => TG(18:0/18:3(6Z,9Z,12Z)/22:1(13Z)) + Coenzyme A; enzyme: diacylglycerol o-acyltransferase 1
DG(18:0/18:3(6Z,9Z,12Z)/0:0) + Clupanodonyl CoA => TG(18:0/18:3(6Z,9Z,12Z)/22:5(7Z,10Z,13Z,16Z,19Z)) + Coenzyme A; enzyme: diacylglycerol o-acyltransferase 1
DG(18:0/18:3(6Z,9Z,12Z)/0:0) + Tetracosanoyl-CoA => TG(18:0/18:3(6Z,9Z,12Z)/24:0) + Coenzyme A; enzyme: diacylglycerol o-acyltransferase 1
DG(18:0/18:3(9Z,12Z,15Z)/0:0) + Eicosanoyl-CoA => TG(18:0/18:3(9Z,12Z,15Z)/20:0) + Coenzyme A; enzyme: diacylglycerol o-acyltransferase 1
DG(18:0/18:3(9Z,12Z,15Z)/0:0) + Gondoyl-CoA => TG(18:0/18:3(9Z,12Z,15Z)/20:1(11Z)) + Coenzyme A; enzyme: diacylglycerol o-acyltransferase 1
DG(18:0/18:3(9Z,12Z,15Z)/0:0) + Docosanoyl-CoA => TG(18:0/18:3(9Z,12Z,15Z)/22:0) + Coenzyme A; enzyme: diacylglycerol o-acyltransferase 1
DG(18:0/18:3(9Z,12Z,15Z)/0:0) + Erucoyl-CoA => TG(18:0/18:3(9Z,12Z,15Z)/22:1(13Z)) + Coenzyme A; enzyme: diacylglycerol o-acyltransferase 1
DG(18:0/20:0/0:0) + Eicosanoyl-CoA => TG(18:0/20:0/20:0)[iso3] + Coenzyme A; enzyme: diacylglycerol o-acyltransferase 1
DG(18:0/20:0/0:0) + Gondoyl-CoA => TG(18:0/20:0/20:1(11Z)) + Coenzyme A; enzyme: diacylglycerol o-acyltransferase 1